# PCDHGC5
Organism: Homo sapiens
Protein name: Protocadherin gamma-C5

Ligands in cell-cell communication lists:
1. PCDHGC5 (Protocadherin gamma-C5): listed by CellChatDB v2, ConnectomeDB2025; PCDH signalling; cell-cell contact; inferred from the human pair; PMID 35253643, 32694982, 25171406
2. PCDHA10 (Protocadherin alpha-10): listed by NicheNet v2
3. PCDHA2 (Protocadherin alpha-2): listed by NicheNet v2